Organism: Mycolicibacterium paratuberculosis (strain ATCC BAA-968 / K-10) (Mycobacterium paratuberculosis)

Sub-pathway: L-threonine from L-aspartate
Step 4 of 5: Homoserine kinase, gene thrB (MAP_2466c), UniProt Q73X44, EC 2.7.1.39
  L-homoserine + ATP = O-phospho-L-homoserine + ADP + H(+) [RHEA:13985]
  Location: Cytoplasm
  Evidence for the pathway: by sequence model

Pathway: L-threonine biosynthesis (amino-acid biosynthesis) in Mycolicibacterium paratuberculosis (strain ATCC BAA-968 / K-10) (Mycobacterium paratuberculosis).
